# HMDHP transporter (3-hydroxy-3-methylglutaryl-CoA transporter, ?, UniProt Z0Z000)

Organism: Arabidopsis thaliana

## Transport
HMDHP: Cytosol => Mitochondrion; transporter in Mitochondrion

## Function
3-hydroxy-3-methylglutaryl-CoA transporter is a predicted transporter localized to the mitochondria inner membrane that is theorized to import 3-hydroxy-3-methylglutaryl-CoA into the mitochondrial matrix from the cytosol.